# C1y-C2y:*-*:C1y+C1y+C1y-C1y+C2y+C4a; C1y-C2y:*-*:C1y+C1z+N1x-C2y+C1z+N1x; C1y-C4a:O2x-*:C1y+O1a-C2y+O4a; O2x-O1a:C1y-*:C1x-C1b
KEGG reaction class RC03589 (atom-type changes at the reaction centre, the different atoms and the matched atoms)

Substrate-product pairs:
  18-Hydroxynorfluorocurarine / Wieland-Gumlich aldehyde

Reactions:
  18-Hydroxynorfluorocurarine + NADPH + H+ <=> Wieland-Gumlich aldehyde + NADP+ (R13333)

Pathways:
  Indole alkaloid biosynthesis (rn00901)
  Metabolic pathways (rn01100)
  Biosynthesis of secondary metabolites (rn01110)

Orthologs:
  18-hydroxynorfluorocurarine reductase [EC:1.5.1.57] (K27783)
